MNXR153763: 12-Dehydrocholic acid transport via sodium cotransport

Reaction: 12-Dehydrocholic acid [side 1] + 2 Na(+) [side 1] = 12-Dehydrocholic acid [side 2] + 2 Na(+) [side 2]
Mass and charge balanced. Transport between compartments.

The same reaction in each source database:
- BiGG 12DHCHOLt2 (12-Dehydrocholic acid transport via sodium cotransport): 2 Sodium [cytosol] + 12-Dehydrocholic acid; 12-Oxodeoxycholic acid; 12oxo-3alpha,7alpha-Dihydroxy-5beta-cholan-24-oic acid [cytosol] = 2 Sodium [extracellular] + 12-Dehydrocholic acid; 12-Oxodeoxycholic acid; 12oxo-3alpha,7alpha-Dihydroxy-5beta-cholan-24-oic acid [extracellular]
